Pathway: L-arginine degradation
Organism: Synechocystis sp. (strain ATCC 27184 / PCC 6803 / Kazusa)

Class: Amino-acid degradation

Member: L-amino acid dehydrogenase, gene slr0782, UniProt Q55629, EC 1.4.5.-
  a plastoquinone + an L-alpha-amino acid + H2O = a plastoquinol + a 2-oxocarboxylate + NH4(+) [RHEA:53020] PMID:19213808
  a plastoquinone + L-arginine + H2O = a plastoquinol + 5-guanidino-2-oxopentanoate + NH4(+) [RHEA:53024] PMID:19213808
  Cofactors: FAD, Mg(2+)
  Regulation: Inhibited by Ca(2+) and other cations such as Ni(2+), Co(2+) and Zn(2+). The inhibition by o-phenanthroline and salicylhydroxamic acid suggests the presence of a metal cofactor besides FAD in the enzyme. The L-arginine-stimulated O(2) consumption involving slr0782 is inhibited by inhibitors of the respiratory electron transport chain, such as KCN and 2,5-dibromo-3-methyl-6-isopropyl-p-benzoquinone, which indicates a participation of the cytochrome b6/f complex and of a cytochrome oxidase.
  Location: Cellular thylakoid membrane
  Evidence for the pathway: curator inference (PMID:19213808)
